SynGO synapse annotation of Adgrb3
GO-CAM causal activity model. Organism: Mus musculus.
Rationale: Absence of Bai3 reduces CF-EPSCs what can be rescued lentivirus injection of WT Bai3 (Fig. 4); and C1qrl1 interaction with Bai3 is essential for the maintenance of CF synapse in adults (Fig. 5) 28/5/2018 Pim - Authors show that: 1) C1ql1-Bai3 Triggers Pruning of Surplus CFs in Adult Mice 2) The C1ql1-Bai3 Interaction Is Required to Maintain CF Synapses And state: "These results indicate that C1ql1 has dual functions: strengthening existing CF synapses and inducing the elimination of inactive synapses". Experimental description: Here, we show that C1ql1, a member of the C1q family of proteins, is provided by climbing fibers (CFs) and serves as a crucial anterograde signal to determine and maintain the single-winner CF in the mouse cerebellum throughout development and adulthood. Abstract, p. 316

Annotated activities:
1. activity of Adgrb3 [confocal microscopy, immunodetection assay, knockout, over expression analysis, patch-clamp recording: PMID 25611509]
   part of: regulation of synapse pruning (occurs in cerebellar climbing fiber to Purkinje cell synapse) [PMID 25611509]

Gene products: Adgrb3